Signed pathway graph from BioCarta. Organism: Homo sapiens.

HCK suppresses (-) virus assembly (process)
HIV-1/VIF/gag-pol/env promotes (+) virus assembly (process)
HIV-1/VIF/gag-pol/env suppresses (-) DNA damage (process)
APOBEC3G promotes (+) DNA damage (process)
CD4/CD4/CXCR4 activates or gives rise to (+) HIV-1
HIV-1 activates or gives rise to (+) Vif; gag-pol; env; HIV-1
env promotes (+) virus assembly (process)
gag-pol promotes (+) virus assembly (process)
HIV-1/VIF is a complex of HIV-1, Vif
HIV-1/VIF promotes (+) virus assembly (process)
VIF/Hck is a complex of HCK, Vif

Genes (5): APOBEC3G, CD4, CXCR4, ERVW-1, HCK

Pathway: hiv-1 defeats host-mediated resistance by cem15